ITGA2: innate immunity interactions
Curated in InnateDB. Organism: Homo sapiens.

- CTNNB1 interacts with ITGA2 (physical association; ITGA2 dna). chromatin immunoprecipitation assay, epithelial cell, large cell lung cancer cell line, PMID 26515729
- RECQL interacts with ITGA2 (physical association; ITGA2 dna). chromatin immunoprecipitation assay, epithelial cell, breast adenocarcinoma cell line, PMID 24932474